Pathway figure: IGF-2 bioactivity at the surface of an ovarian granulosa cell
Paper: Transcription profile of the insulin-like growth factor signaling pathway during human ovarian follicular development. Jane Alrø Bøtkjær, et al. J Assist Reprod Genet. 2019 May;36(5):889-903. PMC6541695, F2
Candidate Homo sapiens genes, from OCR of the figure and alias matching: IGF2, STC1, IGFBP2, INSR, IGF2R, IRS1

Caption: Regulation of IGF-2 bioactivity at the surface of an ovarian granulosa cell. Regulation of IGF bioactivity includes multiple levels of regulatory proteins. This figure depicts some of the most relevant IGF proteins expressed in human ovarian follicles and how they are up- or downregulated in granulosa cells (GCs) from four stages of folliculogenesis: a preantral follicles (< 60 μm to > 150 μm in diameter), b small antral follicles (4–6 mm in diameter), c preovulatory follicles prior to ovulation induction (pre-OI), and d preovulatory follicles after ovulation induction (post-OI). Arrows indicate upregulation (green) or downregulation (red) when comparing the four follicular stages. The following functional statements are based on the observed up- and downregulation of IGF genes in the four follicular stages evaluated in this study: a at the preantral follicle stage, GCs express less IGF-2, IGF1R/INSR, IRS1, PAPP-A, and more IGFBPs that may reflect a limited IGF-2 signaling; b in small antral follicles, GCs continue to express high levels of IGFBPs and less IGF-2 and PAPP-A. In addition, the IGF2R is upregulated in GCs from small antral follicles, which reduces IGF-2 bioactivity. However, small antral follicles also begin to upregulate the IGF1R/INSR, and IRS1 genes important for transducing the signal, indicating a shift to a more active signaling system; c at the preovulatory stage pre-OI, expression of IGF-2, PAPP-A, IGF1R/INSR, and IRS1 increases significantly, whereas IGFBP-2 expression and intact IGFBP-4 protein decreases. This implies an upregulation of IGF bioactivity important for the high rate of GC proliferation and aromatase expression; d at the preovulatory stage post-OI, the GCs downregulate IGF-2 expression and upregulate STC1 that inactivates and modulates PAPP-A activity, which may imply a strict regulation of PAPP-A-mediated IGF signaling after ovulation induction
